Organism: Homo sapiens
Source: DisGeNet, disease

Members (3):
1. FOXI1, KCNJ10, SLC26A4

Category: Pendred's syndrome